Compound: Pateamine
KEGG compound C19917
Also called: Pateamine A

Properties:
  Formula: C31H45N3O4S
  Exact mass: 555.3131
  Mol weight: 555.7717

Cross-references:
  CAS: 139220-18-1
  PubChem: 135626383
  ChEBI: 134184
